The Benzoate:H+ Symporter (BenE) Family (TC 2.A.46)
===================================================

Transporter Classification Database family. Class 2: Electrochemical Potential-driven Transporters; subclass 2.A: Porters (uniporters, symporters, antiporters). Superfamily: APC Superfamily.

The BenE family contains several functionally characterized and sequenced members. Two of these are the benzoate permeases of Acinetobacter calcoaceticus (Acinetobacter baylyi) and E. coli. These proteins are about 400 residues in length and possibly span the membrane 12 times. They exhibit about 30% identity to each other and limited sequence similarity to members of the aromatic acid:H+ symporter (AAHS) family (2.A.1.15) of the major facilitator superfamily (MFS). However the degree of similarity with the latter proteins is insufficient to establish homology. However, the BenE family has been shown to be a member of the APC superfamily. BenE is a Na+ symporter (). The ortholog in Pseudomonas putida (Arthrobacter siderocapsulatus) has also been shown to be a benzoate transporter (Choudhary et al. 2017).

The purine transporter, PurTCp of Colwellia psychrerythraea, forms a homodimer, and each protomer has 14 TMSs folded into a transport domain (core domain) and a scaffold domain (gate domain) (Weng et al. 2023). A purine base is present in the structure and defines the location of the substrate binding site. Functional studies reveal that PurTCp transports purines but not pyrimidines and that purine binding and transport is dependent on the pH. Mutation of a conserved aspartate residue close to the substrate binding site reveals the critical role of this residue in H+-dependent transport of purines. Comparison of the PurTCp structure with transporters of the same structural fold suggests that rigid-body motions of the substrate-binding domain are central for substrate translocation across the membrane (Weng et al. 2023).

The generalized transport reactions catalyzed by membres of the BenE family are:

Benzoate (out) + Na+ (out) benzoate (in) + Na+ (in)

purine (out) + H+ (out) → purine (in) + H+(in)